Participants:
- methylglyoxal: CHEBI:17158; formula C3H4O2, charge 0; SMILES CC(=O)C=O
- L-lysyl-[protein]: GENERIC:9752; reactive part L-lysine residue (CHEBI:29969)
- N(6)-(1-hydroxy-2-oxopropyl)-L-lysyl-[protein]: GENERIC:12429; reactive part N(6)-(1-hydroxy-2-oxopropyl)-L-lysine residue (CHEBI:131709)
Reaction SMILES (left to right): [H]C(=O)C(C)=O.*N[C@@H](CCCC[NH3+])C(*)=O>>*N[C@@H](CCCC[NH2+]C(O)C(C)=O)C(*)=O
Status: approved, chemically balanced.

Literature: PMID:20963454, PMID:23334546, PMID:25416785, PMID:29231845, PMID:18533367

These participants make up RHEA:57180: methylglyoxal + L-lysyl-[protein] = N(6)-(1-hydroxy-2-oxopropyl)-L-lysyl-[protein]
Cross-references: EcoCyc RXN-17631; MetaCyc RXN-17631
Comment: This reaction can occur spontaneously.
